Organism: Kocuria rhizophila (strain ATCC 9341 / DSM 348 / NBRC 103217 / DC2201)

Sub-pathway: acetyl-CoA from acetate
Step 1 of 2: Acetate kinase, gene ackA (KRH_01500), UniProt B2GKK6, EC 2.7.2.1
  acetate + ATP = acetyl phosphate + ADP [RHEA:11352]
  Cofactors: Mg(2+), Mn(2+)
  Location: Cytoplasm
  Evidence for the pathway: by sequence model

Pathway: acetyl-CoA biosynthesis (metabolic intermediate biosynthesis) in Kocuria rhizophila (strain ATCC 9341 / DSM 348 / NBRC 103217 / DC2201).
